nilvadipine
Homo sapiens, Comparative Toxicogenomics Database, MeSH C035100

Nilvadipine results in decreased activity of protein:
- CYP2J2 (PMID 30965050)

Interactions in context:
- nilvadipine inhibits the reaction [ABCB1 protein results in increased transport of Digoxin] (PMID 11895100)
